Gnat2, Gnat1 mouse PMID:24396062
Organism: Mus musculus
Type: Gene Ontology causal activity model
Gene products: Gnat1, Gnat2

Activities:
1. activity of Gnat1 [mutant phenotype: PMID 24396062]
   occurs in: retina [PMID 24396062]
   is causally upstream of or within response to light intensity [mutant phenotype: PMID 24396062]
2. activity of Gnat2 [mutant phenotype: PMID 24396062]
   occurs in: retina [PMID 24396062]
   is causally upstream of or within response to light intensity [mutant phenotype: PMID 24396062]